EC 1.14.99.1: prostaglandin-endoperoxide synthase (BRENDA) (part 4 of 4)

Brant, K.A.; Leikauf, G.D. Dysregulation of FURIN by prostaglandin-endoperoxide synthase 2 in lung epithelial NCI-H292 cells (2012), Mol. Carcinog., 53, 192-200.
Organisms: Homo sapiens
Protein: PTGS2 (P35354)
Inhibitors (-): NS-398 (inhibits PTGS2)
Function: physiological function (PTGS2 plays a pivotal role in inflammation, tissue damage, and tumorigenesis. Differential regulation of PCSKs by PTGS2 with a pivotal role for E2F1, implication of PTGS2-derived PGE2 as a determining factor in the regulation of PCSK activity)
Expression: down-regulated (when NCI-H292 cells are transfected with E2F1 siRNA, PTGS2 expression is attenuated)
Source tissue: bronchial epithelium; quantitative real-time RT-PCR enzyme expression analysis, overview; NCI-H292 cell; non-small cell lung cancer cell (increased expression of PTGS2)
Cloning: quantitative real-time RT-PCR enzyme expression analysis
Names used: Cox2; cyclooxygenase; prostaglandin G/H synthase; prostaglandin-endoperoxide synthase 2; PTGS2

Kukk, K.; Jaerving, R.; Samel, N. Purification and characterization of the recombinant human prostaglandin H synthase-2 expressed in Pichia pastoris (2012), Protein Expr. Purif., 83, 182-189.
Organisms: Homo sapiens
Protein: PTGS1 (P23219), PTGS2 (P35354)
Natural substrates and products: arachidonate + AH2 + 2 O2 -> prostaglandin H2 + A + H2O
Substrates and products: arachidonate + reduced N,N,N',N'-tetramethylphenylenediamine + 2 O2 -> prostaglandin H2 + oxidized N,N,N',N'-tetramethylphenylenediamine + H2O
Cofactors: peroxidase activity of PGHS requires reducing co-substrates as electron donors
Specific activity: 4220 µmol/min/mg (purified recombinant His6-tagged PGHS-2, pH 8.0, 37°C)
Function: metabolism (prostaglandin H synthase-1 catalyzes the first two steps in prostaglandin synthesis); metabolism (prostaglandin H synthase-2 catalyzes the first two steps in prostaglandin synthesis)
Localisation: membrane (membrane associated glycoprotein)
Post-translational modification: glycoprotein (membrane associated glycoprotein)
pH optimum: 8 (assay at)
Temperature optimum: 37 °C (assay at)
Cloning: functional expression of C-terminally or N-terminally His6-tagged and non-tagged PGHS-2 in Pichia pastoris strain GS115, GS117 and KM71 using native or yeast signal sequences, method evaluation by enzyme activity, overview
Purification: recombinant C-terminally or N-terminally His6-tagged PGHS-2 from Pichia pastoris strain GS115 microsomes by ultracentrifugation, nickel affinity and anion exchange chromatography, purification of the C-terminally His6 tagged hPGHS-2 is more efficient, relative efficiency of the detergents used for solubilization of the recombinant hPGHS-2, CHAPS is most effective, method evaluation, overview
Names used: PGHS-1; PGHS-2; prostaglandin H synthase-1; prostaglandin H synthase-2

Gupta, K.; Selinsky, B.S. Bacterial and algal orthologs of prostaglandin H2 synthase novel insights into the evolution of an integral membrane protein (2015), Biochim. Biophys. Acta, 1848, 83-94 .
Organisms: Ovis aries
Protein: PTGS1 (P05979)
Natural substrates and products: arachidonate + reduced acceptor + O2 -> prostaglandin H2 + acceptor + H2O
Cofactors: heme
Function: physiological function (the bi-functional enzyme with cyclooxygenase and peroxidase activities plays a central role in the inflammatory response, pain, and blood clotting)
Localisation: membrane
Names used: PGHS-1 (isoform); prostaglandin H2 synthase

Piranda, D.; Abreu, R.; Freitas-Alves, D.; de Carvalho, M.; Vianna-Jorge, R. Modulation of the prostaglandin-endoperoxide synthase 2 gene expression by variant haplotypes Influence of the 3'-untranslated region (2018), Braz. J. Med. Biol. Res., 51, e6546 .
Organisms: Homo sapiens
Source tissue: HEK-293FT cell; MCF-7 cell
Names used: COX-2; cycloxigenase-2; prostaglandin-endoperoxide synthase 2; PTGS2

Das, A.; Gogoi, U.; Kalita, J.; Sandilya, S. Molecular docking study of a series of substituted xanthone derivatives as novel COX-2 inhibitors targeting prostaglandin endoperoxide synthase-2 (2016), Curr. Enzyme Inhib., 12, 195-204 .
Organisms: Mus musculus
Protein: Ptgs2 (Q05769)
Natural substrates and products: arachidonate + reduced acceptor + O2 -> prostaglandin H2 + acceptor + H2O
Inhibitors (-): 3,6-bis(3-[[(furan-2-yl)methyl]amino]propyl)-9H-xanthen-9-one; 3,6-bis(5-[[(furan-2-yl)methyl]amino]pentyl)-9H-xanthen-9-one; 3,6-bis[3-(2-methyl-1H-indol-1-yl)propyl]-9H-xanthen-9-one; 3,6-bis[3-(4-methylpiperazin-1-yl)propyl]-9H-xanthen-9-one; 3,6-bis[3-(4-nitroanilino)propyl]-9H-xanthen-9-one; 3,6-bis[3-(cyclohexylamino)propyl]-9H-xanthen-9-one; 3,6-bis[3-(morpholin-4-yl)propyl]-9H-xanthen-9-one; 3,6-bis[3-(piperidin-1-yl)propyl]-9H-xanthen-9-one; 3,6-bis[3-[(1H-pyrazol-3-yl)amino]propyl]-9H-xanthen-9-one; 3,6-bis[3-[(2-chloropyridin-3-yl)amino]propyl]-9H-xanthen-9-one; 3,6-bis[3-[(4H-1,2,4-triazol-4-yl)amino]propyl]-9H-xanthen-9-one; 3,6-bis[3-[(pyrazin-2-yl)amino]propyl]-9H-xanthen-9-one; 3,6-bis[3-[(pyridin-2-yl)amino]propyl]-9H-xanthen-9-one; 3,6-bis[4-(1H-imidazol-2-yl)butyl]-9H-xanthen-9-one; 3,6-bis[5-(2-methyl-1H-indol-1-yl)pentyl]-9H-xanthen-9-one; 3,6-bis[5-(4-methylpiperazin-1-yl)pentyl]-9H-xanthen-9-one; 3,6-bis[5-(4-nitroanilino)pentyl]-9H-xanthen-9-one; 3,6-bis[5-(cyclohexylamino)pentyl]-9H-xanthen-9-one; 3,6-bis[5-(morpholin-4-yl)pentyl]-9H-xanthen-9-one; 3,6-bis[5-(piperidin-1-yl)pentyl]-9H-xanthen-9-one; 3,6-bis[5-[(1H-pyrazol-3-yl)amino]pentyl]-9H-xanthen-9-one; 3,6-bis[5-[(2-chloropyridin-3-yl)amino]pentyl]-9H-xanthen-9-one; 3,6-bis[5-[(4H-1,2,4-triazol-4-yl)amino]pentyl]-9H-xanthen-9-one; 3,6-bis[5-[(piperidin-1-yl)amino]pentyl]-9H-xanthen-9-one; 3,6-bis[5-[(pyrazin-2-yl)amino]pentyl]-9H-xanthen-9-one; 3,6-bis[5-[(pyridin-2-yl)amino]pentyl]-9H-xanthen-9-one; 3,6-bis[6-(1H-imidazol-2-yl)hexyl]-9H-xanthen-9-one
Names used: COX-2; prostaglandin endoperoxide synthase-2

Herington, J.L.; OBrien, C.; Robuck, M.F.; Lei, W.; Brown, N.; Slaughter, J.C.; Paria, B.C.; Mahadevan-Jansen, A.; Reese, J. Prostaglandin-endoperoxide synthase 1 mediates the timing of parturition in mice despite unhindered uterine contractility (2017), Endocrinology, 159, 490-505 .
Organisms: Mus musculus
Natural substrates and products: arachidonate + reduced acceptor + O2 -> prostaglandin H2 + acceptor + H2O
Function: malfunction (cervical distensibility is decreased in enzyme knockout mice on the day of expected delivery. Delayed parturition in enzyme knockout mice is the result of impaired luteolysis and cervical dilation)
Source tissue: ovary
Names used: COX-1; cyclooxygenase 1; prostaglandin-endoperoxide synthase 1; PTGS1

Li, N.; Wang, Q.; Zhu, T.; Qiao, L.; Zhang, F.; Mi, R.; Wang, B.; Chen, L.; Gu, J.; Lu, Y.; Zheng, Q. In vitro functional characterization of prostaglandin-endoperoxide synthase 2 during chondrocyte hypertrophic differentiation (2016), Oncotarget, 7, 36280-36292 .
Organisms: Mus musculus
Inhibitors (-): NS398
Function: physiological function (the enzyme promotes Col10a1 expression and enhances hypertrophic differentiation of ATDC5 cells. Cox-2 also upregulates marker genes of chondrocyte maturation, apoptosis, and matrix mineralization, including transcription factors Runx2, Alp, Bsp, and Osterix)
Source tissue: ATDC-5 cell; chondrocyte; chondrogenic MCT cell
Names used: COX-2; cyclooxygenase 2; prostaglandin-endoperoxide synthase 2; PTGS2

Rebordao, M.R.; Galvao, A.; Pinto-Bravo, P.; Pinheiro, J.; Gamboa, S.; Silva, E.; Mateus, L.; Ferreira-Dias, G. Endometrial prostaglandin synthases, ovarian steroids, and oxytocin receptors in mares with oxytocin-induced luteal maintenance (2017), Theriogenology, 87, 193-204 .
Organisms: Equus caballus
Natural substrates and products: arachidonate + reduced acceptor + O2 -> prostaglandin H2 + acceptor + H2O
Expression: down-regulated (downregulation enzyme transcription is observed in oxytocin-treated mares)
Source tissue: endometrium; ovarian surface epithelium; stromal cell
Subunits: x * 70000, SDS-PAGE
Names used: prostaglandin endoperoxide synthase 2; PTGS2

El-Nagar, M.K.S.; Abdu-Allah, H.H.M.; Salem, O.I.A.; Kafafy, A.N.; Farghaly, H.S.M. Novel N-substituted 5-aminosalicylamides as dual inhibitors of cyclooxygenase and 5-lipoxygenase enzymes Synthesis, biological evaluation and docking study (2018), Bioorg. Chem., 78, 80-93 .
Organisms: Homo sapiens, Ovis aries
Inhibitors (-): 5-amino-2-hydroxy-N-(propan-2-yl)benzamide (5-aminosalicylic acid derivative, additionally inhibits lipoxygenase Lox-5. 7.6fold selectivity for isoform Cox-2 over Cox-1) [Homo sapiens, Ovis aries]; 5-amino-N-cyclohexyl-2-hydroxybenzamide (5-aminosalicylic acid derivative, additionally inhibits lipoxygenase Lox-5. 44fold selectivity for isoform Cox-2 over Cox-1) [Homo sapiens, Ovis aries]; 5-amino-N-hexyl-2-hydroxybenzamide (5-aminosalicylic acid derivative, additionally inhibits lipoxygenase Lox-5. 44fold selectivity for isoform Cox-2 over Cox-1) [Homo sapiens, Ovis aries]; 5-[[(2,5-dihydroxyphenyl)methyl]amino]-2-hydroxy-N-(4-methylphenyl)benzamide (5-aminosalicylic acid derivative, additionally inhibits lipoxygenase Lox-5. 29.7fold selectivity for isoform Cox-2 over Cox-1) [Homo sapiens, Ovis aries]; indomethacin [Homo sapiens, Ovis aries]; N-butyl-5-[[(2,5-dihydroxyphenyl)methyl]amino]-2-hydroxybenzamide (5-aminosalicylic acid derivative, additionally inhibits lipoxygenase Lox-5. 135fold selectivity for isoform Cox-2 over Cox-1) [Homo sapiens, Ovis aries]; N-cyclohexyl-5-[(E)-[(2,5-dihydroxyphenyl)methylidene]amino]-2-hydroxybenzamide (5-aminosalicylic acid derivative, additionally inhibits lipoxygenase Lox-5. 120fold selectivity for isoform Cox-2 over Cox-1) [Homo sapiens, Ovis aries]; N-cyclohexyl-5-[[(2,5-dihydroxyphenyl)methyl]amino]-2-hydroxybenzamide (5-aminosalicylic acid derivative, additionally inhibits lipoxygenase Lox-5. 114fold selectivity for isoform Cox-2 over Cox-1) [Homo sapiens, Ovis aries]; N-hexyl-5-[[(2,5-dihydroxyphenyl)methyl]amino]-2-hydroxybenzamide (5-aminosalicylic acid derivative, additionally inhibits lipoxygenase Lox-5. 145fold selectivity for isoform Cox-2 over Cox-1) [Homo sapiens, Ovis aries]
IC50: 0.000041 mM for indomethacin (pH 7.4, temperature not specified in the publication) [Ovis aries]; 0.0001 mM for N-butyl-5-[[(2,5-dihydroxyphenyl)methyl]amino]-2-hydroxybenzamide (pH 7.4, temperature not specified in the publication) [Homo sapiens]; 0.0001 mM for N-hexyl-5-[[(2,5-dihydroxyphenyl)methyl]amino]-2-hydroxybenzamide (pH 7.4, temperature not specified in the publication) [Homo sapiens]; 0.00011 mM for N-cyclohexyl-5-[(E)-[(2,5-dihydroxyphenyl)methylidene]amino]-2-hydroxybenzamide (pH 7.4, temperature not specified in the publication) [Homo sapiens]; 0.00011 mM for N-cyclohexyl-5-[[(2,5-dihydroxyphenyl)methyl]amino]-2-hydroxybenzamide (pH 7.4, temperature not specified in the publication) [Homo sapiens]; 0.00019 mM for 5-amino-N-cyclohexyl-2-hydroxybenzamide (pH 7.4, temperature not specified in the publication) [Homo sapiens]; 0.00022 mM for 5-amino-N-hexyl-2-hydroxybenzamide (pH 7.4, temperature not specified in the publication) [Homo sapiens]; 0.00033 mM for 5-[[(2,5-dihydroxyphenyl)methyl]amino]-2-hydroxy-N-(4-methylphenyl)benzamide (pH 7.4, temperature not specified in the publication) [Homo sapiens]; 0.00039 mM for 5-amino-2-hydroxy-N-(propan-2-yl)benzamide (pH 7.4, temperature not specified in the publication) [Homo sapiens]; 0.00051 mM for indomethacin (pH 7.4, temperature not specified in the publication) [Homo sapiens]; 0.00298 mM for 5-amino-2-hydroxy-N-(propan-2-yl)benzamide (pH 7.4, temperature not specified in the publication) [Ovis aries]; 0.0083 mM for 5-amino-N-cyclohexyl-2-hydroxybenzamide (pH 7.4, temperature not specified in the publication) [Ovis aries]; 0.0097 mM for 5-amino-N-hexyl-2-hydroxybenzamide (pH 7.4, temperature not specified in the publication) [Ovis aries]; 0.0098 mM for 5-[[(2,5-dihydroxyphenyl)methyl]amino]-2-hydroxy-N-(4-methylphenyl)benzamide (pH 7.4, temperature not specified in the publication) [Ovis aries]; 0.0126 mM for N-cyclohexyl-5-[[(2,5-dihydroxyphenyl)methyl]amino]-2-hydroxybenzamide (pH 7.4, temperature not specified in the publication) [Ovis aries]; 0.0132 mM for N-cyclohexyl-5-[(E)-[(2,5-dihydroxyphenyl)methylidene]amino]-2-hydroxybenzamide (pH 7.4, temperature not specified in the publication) [Ovis aries]; 0.0135 mM for N-butyl-5-[[(2,5-dihydroxyphenyl)methyl]amino]-2-hydroxybenzamide (pH 7.4, temperature not specified in the publication) [Ovis aries]; 0.0145 mM for N-hexyl-5-[[(2,5-dihydroxyphenyl)methyl]amino]-2-hydroxybenzamide (pH 7.4, temperature not specified in the publication) [Ovis aries]
Names used: COX-1 [Ovis aries]; COX-2 [Homo sapiens]

Park, N.Y.; Im, S.; Jiang, Q. Different forms of vitamin E and metabolite 13-carboxychromanols inhibit cyclooxygenase-1 and its catalyzed thromboxane in platelets, and tocotrienols and 13-carboxychromanols are competitive inhibitors of 5-lipoxygenase (2022), J. Nutr. Biochem., 100, 108884 .
Organisms: Homo sapiens
Inhibitors (-): delta-tocopherol-13'-carboxychromanol (inhibits isoform Cox-1 and suppresses Cox-1 mediated formation of thromboxane in collagen-stimulated rat's platelets); delta-tocotrienol (inhibits isoform Cox-1 and suppresses Cox-1 mediated formation of thromboxane in collagen-stimulated rat's platelets); delta-tocotrienol-13'-carboxychromanol (inhibits isoform Cox-1 and suppresses Cox-1 mediated formation of thromboxane in collagen-stimulated rat's platelets)
Names used: COX-1; COX-2